KCNC3: pathway-derived functional interactions
Reactome functional interaction network. Organism: Homo sapiens.

- KCNC3 is functionally linked, without direction, to [same complex] KCNAB1, KCNAB2, KCNAB3.